GTP-binding protein 2
KEGG ortholog K24888
Symbol: GTPBP2

## Diseases
- Jaberi-Elahi syndrome (H02510)

## Functional classification
- KEGG Orthology (KO) > Brite Hierarchies > Protein families: signaling and cellular processes > GTP-binding proteins
- GTP-binding proteins > Small (monomeric) G-proteins > Unclassified

## Genes in model organisms
- Homo sapiens (human): GTPBP2
- Mus musculus (house mouse): Gtpbp2
- Drosophila melanogaster (fruit fly): CG2017
- Caenorhabditis elegans (nematode): slfl-5
- Rattus norvegicus (rat): Gtpbp2
- Danio rerio (zebrafish): gtpbp2b

## References
- Kudo H et al. Mouse and human GTPBP2, newly identified members of the GP-1 family of GTPase. Biochem Biophys Res Commun 272:456-65 (2000) PMID:10833435
